Diglucosyl-diacylglycerol biosynthesis in Bacillus anthracis

Class: Glycolipid metabolism

Member: Processive diacylglycerol beta-glucosyltransferase, gene ugtP (BA_0511), UniProt Q81YW9, EC 2.4.1.315
  a 1,2-diacyl-3-O-(beta-D-glucopyranosyl)-sn-glycerol + UDP-alpha-D-glucose = a 1,2-diacyl-3-O-(beta-D-Glc-(1->6)-beta-D-Glc)-sn-glycerol + UDP + H(+) [RHEA:39031]
  a 1,2-diacyl-3-O-(beta-D-Glc-(1->6)-beta-D-Glc)-sn-glycerol + UDP-alpha-D-glucose = a 1,2-diacyl-3-O-(beta-D-Glc-(1->6)-beta-D-Glc-(1->6)-beta-D-Glc)-sn-glycerol + UDP + H(+) [RHEA:39027]
  a 1,2-diacyl-sn-glycerol + UDP-alpha-D-glucose = a 1,2-diacyl-3-O-(beta-D-glucopyranosyl)-sn-glycerol + UDP + H(+) [RHEA:17285]
  Location: Cell membrane
  Function: Processive glucosyltransferase involved in the biosynthesis of both the bilayer- and non-bilayer-forming membrane glucolipids. Is able to successively transfer up to three glucosyl residues to diacylglycerol (DAG), thereby catalyzing the formation of beta-monoglucosyl-DAG (3-O-(beta-D-glucopyranosyl)-1,2-diacyl-sn-glycerol), beta-diglucosyl-DAG (3-O-(beta-D-glucopyranosyl-beta-(1->6)-D-glucopyranosyl)-1,2-diacyl-sn-glycerol) and beta-triglucosyl-DAG (3-O-(beta-D-glucopyranosyl-beta-(1->6)-D-glucopyranosyl-beta-(1->6)-D-glucopyranosyl)-1,2-diacyl-sn-glycerol). Beta-diglucosyl-DAG is the predominant glycolipid found in Bacillales and is also used as a membrane anchor for lipoteichoic acid (LTA).
  Evidence for the pathway: by sequence model
